Reaction: H(+) (MNXM1) [side 1] + (15S)-hydroxy-(5Z,8Z,11Z,13E,17Z)-eicosapentaenoate (MNXM33490) [side 2] + ADP (MNXM40333) [side 1] + phosphate (MNXM9) [side 1] = (15S)-hydroxy-(5Z,8Z,11Z,13E,17Z)-eicosapentaenoate (MNXM33490) [side 1] + ATP (MNXM3) [side 1] + H2O (WATER) [side 1]
Mass and charge balanced. Transport between compartments.

The same reaction in each source database:
- BiGG: ADP C10H12N5O10P2 [cytosol] + H+ [cytosol] + Phosphate [cytosol] + 15(S)-HEPE [extracellular] = ATP C10H12N5O13P3 [cytosol] + H2O H2O [cytosol] + 15(S)-HEPE [cytosol]
- VMH: Water [cytosol] + ATP [cytosol] + 15S-hydroxy-5Z,8Z,11Z,13E,17Z-eicosapentaenoic acid [cytosol] => h [cytosol] + ADP [cytosol] + hydrogenphosphate [cytosol] + 15S-hydroxy-5Z,8Z,11Z,13E,17Z-eicosapentaenoic acid [extracellular]

Names: Transport of 15(S)-HEPE, Active Transport

Source identifiers: BiGG CE7082ATP, VMH CE7082ATP
MetaNetX MNXR155185
